TACR3: innate immunity interactions
Curated in InnateDB. Organism: Homo sapiens.

GPRASP1 physically associates with TACR3 (physical association). pull down, PMID 15452121
SNX1 physically associates with TACR3 (physical association). pull down, PMID 15452121